A drug

Properties
- Formula: C25H30N6O2
- Exact mass: 446.2430
- Mol weight: 446.54

Efficacy
- Antineoplastic, Receptor tyrosine kinase inhibitor

Diseases
- Urothelial carcinoma (FGFR3 or FGFR2 genetic alterations)

Targets
- FGFR3* (CD333) [HSA_VAR:2261v2]
- FGFR2* (CD332) [HSA_VAR:2263v2]

Pathways of the targets
- PI3K-Akt signaling pathway (hsa04151)
- Pathways in cancer (hsa05200)
- Bladder cancer (hsa05219)

Networks
- Bladder cancer (nt06265)

Metabolism
- Enzyme: CYP2C9, CYP3A4
- Transporter: ABCB1

Interactions
- Transporter inhibition: ABCB1, SLC22A2

Class
- Antineoplastic
- DG01918  Tyrosine kinase inhibitor
- DG01917  Receptor tyrosine kinase inhibitor
- DG03208  FGFR inhibitor
- Metabolizing enzyme substrate
- DG01642  CYP2C9 substrate
- DG01633  CYP3A/CYP3A4 substrate
- DG02913  CYP3A4 substrate
- Transporter substrate
- DG01665  ABCB1 substrate
- Transporter inhibitor
- DG01622  ABCB1 inhibitor
- DG02863  SLC22A2 inhibitor

This drug is Erdafitinib (JAN/USAN/INN).
KEGG drug D10927
Also called: Balversa (TN)

Classification
- Anatomical Therapeutic Chemical (ATC) classification > L ANTINEOPLASTIC AND IMMUNOMODULATING AGENTS > L01 ANTINEOPLASTIC AGENTS > L01E PROTEIN KINASE INHIBITORS > L01EN Fibroblast growth factor receptor (FGFR) tyrosine kinase inhibitors > L01EN01 Erdafitinib
- USP drug classification > Antineoplastics > Molecular Target Inhibitors > Fibroblast Growth Factor Receptor (FGFR) Inhibitors > Erdafitinib
- Therapeutic category of drugs in Japan > 4  Agents affecting cellular function > 42  Antineoplastics > 429  Miscellaneous > 4291  Other Antitumors
- Drug groups > Antineoplastic > DG01918  Tyrosine kinase inhibitor > DG01917  Receptor tyrosine kinase inhibitor > DG03208  FGFR inhibitor
- Drug groups > Metabolizing enzyme substrate > DG01642  CYP2C9 substrate
- Drug groups > Metabolizing enzyme substrate > DG01633  CYP3A/CYP3A4 substrate > DG02913  CYP3A4 substrate
- Drug groups > Transporter substrate > DG01665  ABCB1 substrate
- Drug groups > Transporter inhibitor > DG01622  ABCB1 inhibitor
- Drug groups > Transporter inhibitor > DG02863  SLC22A2 inhibitor
- Target-based classification of drugs > Protein kinases > Receptor tyrosine kinases (RTK) > FGFR family > FGFR2* (CD332) [HSA_VAR:2263v2]
- Target-based classification of drugs > Protein kinases > Receptor tyrosine kinases (RTK) > FGFR family > FGFR3* (CD333) [HSA_VAR:2261v2]
- New drug approvals in the USA [br08319.html] > New molecular entities and new therapeutic biological products
- New drug approvals in Europe [br08329.html] > European public assessment reports (EPAR) authorised medicine
- New drug approvals in Japan [br08318.html] > Drugs with new active ingredients
- New drug approvals in the USA, Europe and Japan [br08328.html] > Approval dates by FDA, EMA and PMDA
- Drug metabolizing enzymes and transporters [br08309.html] > Drug metabolizing enzymes
- Drug metabolizing enzymes and transporters [br08309.html] > Drug transporters
- Pharmacogenomic biomarkers [br08341.html] > Somatic variations in targeted cancer therapies

Comment
- Treatment of cancer
- Therapeutic category: 4291
- ATC code: L01EN01
- Product: D10927<JP/US>

Cross-references
- CAS: 1346242-81-6
- PubChem: 342581784
- PDB-CCD: 5SF[PDBj]
